enterotoxin B, staphylococcal
Rattus norvegicus, Comparative Toxicogenomics Database, MeSH C031818

Enterotoxin B, staphylococcal results in increased expression of protein:
- Il2, Il6 (PMID 9717081)

Interactions in context:
- [Tetrachlorodibenzodioxin co-treated with enterotoxin B, staphylococcal] results in increased expression of IL2 protein (PMID 9717081)
- Tetrachlorodibenzodioxin promotes the reaction [enterotoxin B, staphylococcal results in increased expression of IL2 protein] (PMID 9717081)
